Pathway: alpha-ribazole biosynthesis
Organism: Bacteroides fragilis (strain YCH46)

Class: Nucleoside biosynthesis

Sub-pathway: alpha-ribazole from 5,6-dimethylbenzimidazole
Step 1 of 2: Nicotinate-nucleotide--dimethylbenzimidazole phosphoribosyltransferase, gene cobT (BF2486), UniProt Q64TE4, EC 2.4.2.21
  5,6-dimethylbenzimidazole + nicotinate beta-D-ribonucleotide = alpha-ribazole 5'-phosphate + nicotinate + H(+) [RHEA:11196]
  Function: Catalyzes the synthesis of alpha-ribazole-5'-phosphate from nicotinate mononucleotide (NAMN) and 5,6-dimethylbenzimidazole (DMB).
  Evidence for the pathway: by sequence model
